Transcription factor: TRAF3IP2 (TRAF3 interacting protein 2)
Species: Homo sapiens
Database: OmniPath curated transcription factor targets

Targets, with the resources that list them (1):
- GATA4 (GATA binding protein 4): KEGG
